An enzyme

Reaction
  4-guanidinobutanal + NAD+ + H2O = 4-guanidinobutanoate + NADH + 2 H+

Reactions in KEGG
  4-Guanidinobutanal + NAD+ + H2O <=> 4-Guanidinobutanoate + NADH + H+ (R03177)

Substrates
  4-guanidinobutanal; NAD+; H2O

Products
  4-guanidinobutanoate; NADH; H+

Pathways
  Arginine and proline metabolism (map00330)
  Metabolic pathways (map01100)

This enzyme is gamma-guanidinobutyraldehyde dehydrogenase.
EC 1.2.1.54
Class: Oxidoreductases > Acting on the aldehyde or oxo group of donors > With NAD+ or NADP+ as acceptor
Systematic name: 4-guanidinobutanal:NAD+ 1-oxidoreductase
Also called: alpha-guanidinobutyraldehyde dehydrogenase; 4-guanidinobutyraldehyde dehydrogenase; GBAL dehydrogenase

Comment
  Involved in the degradation of arginine in Pseudomonas putida (cf. EC 1.2.1.19 aminobutyraldehyde dehydrogenase).

Orthologs
  4-guanidinobutyraldehyde dehydrogenase / NAD-dependent aldehyde dehydrogenase (kauB, K12254)

History
  EC 1.2.1.54 created 1989

References
  Yorifuji et al. 4-Aminobutyraldehyde and 4-guanidinobutyraldehyde dehydrogenases for arginine degradation in Pseudomonas putida. Agric Biol Chem 50:2009-2016 (1986)
